EC 1.3.1.81: (+)-pulegone reductase (BRENDA)
Reaction: (+)-isomenthone + NADP+ = (+)-pulegone + NADPH + H+
Class: Oxidoreductases > Acting on the CH-CH group of donors > With NAD+ or NADP+ as acceptor
Synonyms: (+)-pulegone reductase, More, pulegone reductase
KEGG pathways: Biosynthesis of secondary metabolites; Monoterpenoid biosynthesis
MetaCyc pathways: menthol biosynthesis

Protein:
- Mentha spicata, Mentha x piperita [Ringer 2005, Dolzhenko 2010b]
- cv Black Mitcham; Mentha x piperita [Turner 2004]
- cv. Black Mitcham; Mentha x piperita [Ringer 2003, Mahmoud 2003, Rios-Estepa 2008]
- halotolerant Keyuan-1 cultivar; Mentha x piperita [Li 2016]
- Q6WAU0; Mentha x piperita [Dolzhenko 2010a, Rios-Estepa 2010, Rahimi 2017]

Natural substrates and products:
- kinetic modeling and simulations of the developmental patterns of monoterpenoid essential oil accumulation in peppermint, overview; Mentha x piperita [Rios-Estepa 2008]
- pathways for monoterpene biosynthesis in peppermint, overview; Mentha x piperita [Mahmoud 2003]
- (+)-pulegone + NADPH + H+ -> (+)-isomenthone + NADP+; Mentha x piperita [Rahimi 2017]
- (+)-pulegone + NADPH + H+ -> (-)-menthone + NADP+; Mentha x piperita [Li 2016]
- (+)-pulegone + NADPH + H+ <=> (-)-menthone + NADP+; Mentha x piperita [Dolzhenko 2010a]
- 2 (+)-pulegone + 2 NADPH + 2 H+ -> (-)-menthone + (+)-isomenthone + 2 NADP+ (branchpoint enzyme in essential oil biosynthesis); Mentha x piperita [Rios-Estepa 2008]
- 2 (+)-pulegone + 2 NADPH + 2 H+ -> (-)-menthone + (+)-isomenthone + 2 NADP+ (pathways of monoterpene biosynthesis, overview); Mentha x piperita, Mentha spicata [Ringer 2005, Ringer 2003]
- 2 (+)-pulegone + 2 NADPH + 2 H+ -> (-)-menthone + (+)-isomenthone + 2 NADP+ (regulation of pulegone metabolism involves menthofuran, the flux of (+)-pulegone through pulegone reductase correlates negatively with the essential oil content of menthofuran, such that menthofuran, and pulegone increase, or decrease, in concert, overview); Mentha x piperita [Mahmoud 2003]
- 2 (+)-pulegone + 2 NADPH + 2 H+ -> (-)-menthone + (+)-isomenthone + 2 NADP+ (the enzyme is required for catalyzation of the reduction of the DELTA4,8 double bond to produce menthone on route to menthol, monoterpene biosynthetic pathways in peppermint, overview); Mentha x piperita [Turner 2004]
- 2 (+)-pulegone + 2 NADPH + 2 H+ <=> (-)-menthone + (+)-isomenthone + 2 NADP+ (product: ratio of 90% (-)-menthone and 10% (+)-isomenthone); Mentha x piperita [Rios-Estepa 2010]

Substrates and products:
- 2 (+)-pulegone + 2 NADPH + 2 H+ -> (-)-menthone + (+)-isomenthone + 2 NADP+; Mentha spicata, Mentha x piperita [Ringer 2005, Mahmoud 2003, Rios-Estepa 2008]
- 2 (+)-pulegone + 2 NADPH + 2 H+ -> (-)-menthone + (+)-isomenthone + 2 NADP+ (the NADPH-dependent reductase reduces the conjugated double bond to yield both (-)-menthone and (+)-isomenthone); Mentha x piperita [Ringer 2005]
- 2 (+)-pulegone + 2 NADPH + 2 H+ -> (-)-menthone + (+)-isomenthone + 2 NADP+ (the reductase catalyzes the reduction of the 4(8)-double bond of (+)-pulegone to produce both (-)-menthone and (+)-isomenthone in a 70:30 ratio); Mentha x piperita [Turner 2004]
- 2 (+)-pulegone + 2 NADPH + 2 H+ -> (-)-menthone + (+)-isomenthone + 2 NADP+ (the reductase catalyzes the reduction of the 4(8)-double bond of (+)-pulegone to produce both (-)-menthone and (+)-isomenthone in a 70:30 ratio, product analysis by GC-MS, stereospecific reductase); Mentha x piperita [Ringer 2003]
- 2 (+)-pulegone + 2 NADPH + 2 H+ <=> (-)-menthone + (+)-isomenthone + 2 NADP+; Mentha x piperita [Rios-Estepa 2010]

Cofactors:
- NADP+; Mentha x piperita [Dolzhenko 2010a, Rios-Estepa 2010]
- NADPH; Mentha x piperita, Mentha spicata [Ringer 2005, Mahmoud 2003, Rios-Estepa 2008, Dolzhenko 2010a, Rios-Estepa 2010, Li 2016]
- NADPH (dependent on); Mentha x piperita [Turner 2004, Ringer 2003]

Inhibitors (-):
- although (+)-menthofuran does not inhibit (+)-pulegone reductase activity, stem feeding with menthofuran selectively decreases enzyme transcript levels in immature leaves, thereby accounting for decreased reductase activity and increased pulegone content, overview, the flux of (+)-pulegone through pulegone reductase correlates negatively with the essential oil content of menthofuran, such that menthofuran, and pulegone increase, or decrease, in concert, overview; Mentha x piperita [Mahmoud 2003]
- (+)-menthofuran (weak competitive inhibition, in peppermint plants grown under low-light conditions, (+)-menthofuran is selectively retained in secretory cells and accumulated to very high levels of up to 20 mM, whereas under regular growth conditions, (+)-menthofuran levels remain very low, below 0.4 mM); Mentha x piperita [Rios-Estepa 2008]
- menthofuran; Mentha x piperita [Dolzhenko 2010b]

Ki:
- 0.3 mM for (+)-menthofuran (pH 6.6); Mentha x piperita [Rios-Estepa 2008]

IC50:
- 0.15 mM for (+)-menthofuran (pH 6.6); Mentha x piperita [Rios-Estepa 2008]

KM:
- kinetic data analysis, overview; Mentha x piperita [Rios-Estepa 2008]
- 0.0023 mM for (+)-pulegone (pH 5.0, recombinant enzyme); Mentha x piperita [Ringer 2003]
- 0.0069 mM for NADPH (pH 5.0, recombinant enzyme); Mentha x piperita [Ringer 2003]
- 0.04 mM for (+)-pulegone (pH 6.6); Mentha x piperita [Rios-Estepa 2008]

kcat:
- 1.8 s-1 for (+)-pulegone (pH 5.0, recombinant enzyme); Mentha x piperita [Ringer 2003]
- 1.8 s-1 for NADPH (pH 5.0, recombinant enzyme); Mentha x piperita [Ringer 2003]

Specific activity:
- essential oil composition of wild-type peppermint; Mentha x piperita [Mahmoud 2003]

Function:
- UV-B irradiation does not affect the enzyme expression neither in field plants not in growth chamber plants, overview; Mentha x piperita [Dolzhenko 2010a]
- simulation of the effects of environmental stress conditions on essential oil profiles, glandular trichome dynamics, overview. Substantially higher proportion of large-sized glandular trichomes, fewer medium-sized trichomes, and no small trichomes on plants lead to decreased (+)-pulegone and increased (-)-menthone contents; Mentha x piperita [Rios-Estepa 2010]
- malfunction (Keyuan-1 remains a higher pulegone reductase activity, while that of wild-type seedlings is severely decreased, which declined to the 17.71% of the control); Mentha x piperita [Li 2016]
- metabolism (p-menthane monoterpene biosynthesis in peppermint glandular trichomes, generation of a mathematical model of peppermint essential oil biosynthesis, monoterpene contents in the essential oil, overview); Mentha x piperita [Rios-Estepa 2010]
- physiological function (the Pr activity determines the critical intermediate step to process pulegone and increase essential oil content of the derived products menthone and menthol. Salt-tolerant peppermint Keyuan-1 cultivar maintains normal growth and keeps higher yield and content of essential oils under NaCl stress than wild-type peppermint, but shows no obvious changes in essential oil composition and transcriptional level of enzymes related to essential oil metabolism. The activity of pulegone reductase in salt-tolerant peppermint Keyuan-1 peppermint cultivar preserves the higher amount of menthol and menthone as well as the lower content of menthofuran upon the 150-mM NaCl stress. MAPK-dependent regulation mechanism of essential oil biosynthesis in the salttolerant peppermint); Mentha x piperita [Li 2016]

Expression:
- UV-B irradiation does not affect the enzyme expression neither in field plants not in growth chamber plants, overview; Mentha x piperita [Dolzhenko 2010a]
- UV-B irradiation does not cause any significant variation in expression; Mentha x piperita [Dolzhenko 2010b]
- down-regulated (the gene expression level of the enzyme is decreased under water stress conditions); Mentha x piperita [Rahimi 2017]

Localisation:
- soluble; Mentha x piperita [Turner 2004, Mahmoud 2003]

Source tissue:
- epidermis; Mentha x piperita [Ringer 2003]
- leaf; Mentha x piperita [Ringer 2003, Mahmoud 2003, Rios-Estepa 2008, Dolzhenko 2010a, Rios-Estepa 2010, Dolzhenko 2010b, Li 2016]
- secretory cell; Mentha x piperita [Ringer 2003, Rios-Estepa 2008]
- secretory cell (essential oil biosynthetic enzyme expression patterns, overview); Mentha x piperita [Rios-Estepa 2010]
- secretory trichome (secretory cells of peltate glandular trichomes with abundant labeling corresponding to the secretory phase of gland development); Mentha x piperita [Turner 2004]
- seedling; Mentha x piperita [Li 2016]
- trichome (glandular); Mentha x piperita [Rios-Estepa 2010]

Subunits:
- x * 38000; Mentha x piperita [Turner 2004]
- monomer (1 x * 43000, SDS-PAGE, 1 * 37914, sequence calculation); Mentha x piperita [Ringer 2003]

Molecular weight:
- 37914 Da (1 x * 43000, SDS-PAGE, 1 * 37914, sequence calculation); Mentha x piperita [Ringer 2003]
- 38000 Da (x * 38000); Mentha x piperita [Turner 2004]
- 43000 Da (1 x * 43000, SDS-PAGE, 1 * 37914, sequence calculation); Mentha x piperita [Ringer 2003]
- 45000 Da (gel filtration); Mentha x piperita [Ringer 2003]

pH optimum:
- 5; Mentha x piperita [Ringer 2003]
- 6.6 (assay at); Mentha x piperita [Rios-Estepa 2008]

pH range:
- 4.5-6.5 (70% of maximal activity within this range); Mentha x piperita [Ringer 2003]

pI:
- 5.2 (about, isoelectric focusing); Mentha x piperita [Ringer 2003]

Stability:
- neither protease inhibitors nor flavins improve the activity or stability of the purified native enzyme, and the addition of glycerol to the buffers leads to rapid loss of activity upon storage; Mentha x piperita [Ringer 2003]

Cloning:
- DNA and amino acid sequence determination and analysis, functional expression in Escherichia coli strain BL21(DE3); Mentha x piperita [Ringer 2003]
- expression analysis with and without UV-B irradiation; Mentha x piperita [Dolzhenko 2010a]
- expression in Escherichia coli strain BL21(DE3); Mentha x piperita [Turner 2004]

Purification:
- native enzyme partially by isolation of secretory cells from leaves; Mentha x piperita [Rios-Estepa 2008]
- recombinant enzyme from Escherichia coli by anion exchange and hydrophobic interaction chromatography followed by SDS-PAGE and gel excision; Mentha x piperita [Turner 2004]
- recombinant enzyme from Escherichia coli strain BL21(DE3), native enzyme by oil gland secretory cell isolation procedure, two steps of anion exchange chromatography, hydroxyapatite chromatography, and beta-NADPH affinity chromatography, the activity is rapidly lost during purification on each matrix, 10fold purification accompanied by loss of over 98% of starting activity; Mentha x piperita [Ringer 2003]

Names used:
- (+)-pulegone reductase is a member of the medium-chain dehydrogenase/reductase superfamily; Mentha x piperita [Ringer 2003]
- the enzyme belongs to the distinct medium chain dehydrogenase/reductase superfamily; Mentha x piperita, Mentha spicata [Ringer 2005]
- the enzyme is a member of the medium-chain dehydrogenase/reductase superfamily; Mentha x piperita [Turner 2004]
- (+)-pulegone reductase; Mentha x piperita [Dolzhenko 2010b]
- pulegone reductase; Mentha x piperita [Turner 2004, Ringer 2003, Mahmoud 2003, Rios-Estepa 2008, Li 2016]

References:
[Turner 2004] Turner, G.W.; Croteau, R. Organization of monoterpene biosynthesis in Mentha. Immunocytochemical localizations of geranyl diphosphate synthase, limonene-6-hydroxylase, isopiperitenol dehydrogenase, and pulegone reductase (2004), Plant Physiol., 136, 4215-4227.
[Ringer 2005] Ringer, K.L.; Davis, E.M.; Croteau, R. Monoterpene metabolism. Cloning, expression, and characterization of (-)-isopiperitenol/(-)-carveol dehydrogenase of peppermint and spearmint (2005), Plant Physiol., 137, 863-872.
[Ringer 2003] Ringer, K.L.; McConkey, M.E.; Davis, E.M.; Rushing, G.W.; Croteau, R. Monoterpene double-bond reductases of the (-)-menthol biosynthetic pathway: isolation and characterization of cDNAs encoding (-)-isopiperitenone reductase and (+)-pulegone reductase of peppermint (2003), Arch. Biochem. Biophys., 418, 80-92.
[Mahmoud 2003] Mahmoud, S.S.; Croteau, R.B. Menthofuran regulates essential oil biosynthesis in peppermint by controlling a downstream monoterpene reductase (2003), Proc. Natl. Acad. Sci. USA, 100, 14481-14486.
[Rios-Estepa 2008] Rios-Estepa, R.; Turner, G.W.; Lee, J.M.; Croteau, R.B.; Lange, B.M. A systems biology approach identifies the biochemical mechanisms regulating monoterpenoid essential oil composition in peppermint (2008), Proc. Natl. Acad. Sci. USA, 105, 2818-2823.
[Dolzhenko 2010a] Dolzhenko, Y.; Bertea, C.M.; Occhipinti, A.; Bossi, S.; Maffei, M.E. UV-B modulates the interplay between terpenoids and flavonoids in peppermint (Mentha x piperita L.) (2010), J. Photochem. Photobiol. B Biol., 100, 67-75.
[Rios-Estepa 2010] Rios-Estepa, R.; Lange, I.; Lee, J.M.; Lange, B.M. Mathematical modeling-guided evaluation of biochemical, developmental, environmental, and genotypic determinants of essential oil composition and yield in peppermint leaves (2010), Plant Physiol., 152, 2105-2119.
[Dolzhenko 2010b] Dolzhenko, Y.; Bertea, C.; Occhipinti, A.; Bossi, S.; Maffei, M. UV-B modulates the interplay between terpenoids and flavonoids in peppermint (Menthapiperita L.) (2010), J. Photochem. Photobiol. B, 100, 67-75.
[Li 2016] Li, Z.; Wang, W.; Li, G.; Guo, K.; Harvey, P.; Chen, Q.; Zhao, Z.; Wei, Y.; Li, J.; Yang, H. MAPK-mediated regulation of growth and essential oil composition in a salt-tolerant peppermint (Mentha piperita L.) under NaCl stress (2016), Protoplasma, 253, 1541-1556 .
[Rahimi 2017] Rahimi, Y.; Taleei, A.; Ranjbar, M. Changes in the expression of key genes involved in the biosynthesis of menthol and menthofuran in Mentha piperita L. under drought stress (2017), Acta Physiol. Plant., 39, 203 .